# Kidins220-Magi2-Ntrk1-Rapgef2 complex
Organism: Rattus norvegicus
Source: CORUM 5.0

Subunits:
Kidins220
Magi2
Ntrk1
Rapgef2